MNXR192051: Glycolysis / Glyconeogenesis

Reaction: ITP (MNXM1103428) + D-glucose (MNXM1364061) = IDP (MNXM1104559) + D-glucose 6-phosphate (MNXM1364111) + H(+) (MNXM1)
Mass and charge balanced.
EC numbers: 2.7.1.1 (hexokinase)

The same reaction in each source database:
- BiGG r0354 (Glycolysis / Glyconeogenesis): D-Glucose 6-phosphate + H+ + IDP C10H11N4O11P2 = D-Glucose + ITP C10H11N4O14P3
- KEGG R00725 (ITP:D-glucose 6-phosphotransferase): ITP + D-Glucose <=> IDP + D-Glucose 6-phosphate
- SABIO-RK 14: ITP + D-Glucose = IDP + D-Glucose 6-phosphate
- SABIO-RK 8536: ITP + D-Glucose = IDP + Glucose 6-phosphate
- ModelSEED rxn00518 (ITP:D-glucose 6-phosphotransferase; R00725): D-Glucose + ITP = H+ + D-glucose-6-phosphate + IDP
- VMH r0354: ITP(3-) + D-glucose => h + IDP(3-) + D-Glucose 6-phosphate
